MNXR155386: Cesium transport via diffusion

Reaction: Cesium ion [side 1] = Cesium ion [side 2]
Mass and charge balanced. Transport between compartments.
Compounds:
- Cesium ion (MNXM1092736; biggM:cs1)

The same reaction in each source database:
- BiGG CS1tex (Cesium transport via diffusion): Cesium ion [periplasm] = Cesium ion [extracellular]
- BiGG EX_cs1_e (Cesium ion exchange): Cesium ion [model boundary] = Cesium ion [extracellular]
